A compound

Properties
Formula: AsO4
Exact mass: 138.9013
Mol weight: 138.92

Reactions
this compound + Glutaredoxin <=> Arsenite + Glutaredoxin disulfide (R05747, EC 1.20.4.1)
Arsenite + H2O + 2 Oxidized azurin <=> this compound + 2 Reduced azurin + 2 H+ (R05751, EC 1.20.9.1)
Arsenite + Acceptor <=> this compound + Reduced acceptor (R05752, EC 1.20.99.1)
Arsenite + H2O + 2 Ferricytochrome c <=> this compound + 2 Ferrocytochrome c + 2 H+ (R09787, EC 1.20.2.1, 1.20.9.1)
this compound + Thioredoxin <=> Arsenite + Thioredoxin disulfide + H2O (R10927, EC 1.20.4.4)
D-Glyceraldehyde 3-phosphate + this compound + NAD+ <=> 1-Arsono-3-phospho-D-glycerate + NADH (R12785, EC 1.2.1.107)

The compound described above: Arsenate ion
KEGG compound C11215
Also called: Arsenate

Cross-references
CAS: 15584-04-0
PubChem: 13395
ChEBI: 29125
PDB-CCD: ART[PDBj]
NIKKAJI: J216.010B
